Curated chemical-gene interactions, Comparative Toxicogenomics Database
Organism: organism not stated

The compound results in decreased activity of protein:
- CASP8 (PMID 11212279)

Interactions in context:
- [the compound results in decreased activity of CASP8 protein] inhibits the reaction [methyl jasmonate metabolite results in increased susceptibility to TNFSF10 protein] (PMID 22079975)

Compound: benzyloxycarbonyl-isoleucyl-glutamyl-threonyl-aspartic acid fluoromethyl ketone (MeSH C403753)
